Pathway figure: Insulin-like growth factor receptor 1 (IGF1R) signaling pathway and potential mechanisms of resistance to IGF1R blockade (red asterisks)
Paper: Small Is Beautiful: Insulin-Like Growth Factors and Their Role in Growth, Development, and Cancer. Robert G. Maki. J Clin Oncol. 2010 Nov 20;28(33):4985-4995. PMC3039924, F1
Possible Homo sapiens genes, matched automatically to the figure's text: EGFR, INSR, IGF2R, IRS1, PTEN, TSC1, PDK1, BAD, RHEB, MTOR, RICTOR, EIF4E

Caption: Insulin-like growth factor receptor 1 (IGF1R) signaling pathway and potential mechanisms of resistance to IGF1R blockade (red asterisks). Heterodimers between IGF1R and related proteins are one mechanism of resistance to IGF1R inhibitors, and, conversely, signaling through IGF1R is one mechanism of resistance through human epidermal growth factor receptor 2 (HER2) and other epidermal growth factor receptor (EGFR) family members. White circles represent kinases, black circles phosphatases. Blue X indicates signaling points for which there are inhibitors in clinical trials or commercially available. Green hexagon with R represents sirolimus (rapamycin). Red arrows represent autophosphorylation of receptor tyrosine kinases (RTKs). Red dots represent phosphate groups. A list of clinical trials involving single-agent IGF1R inhibitors is included in (online only). IGFBPs, insulin-like growth factor binding proteins; RXR, retinoid X receptor.
